One subsystem of OptFlux repository model iSR432, a genome-scale metabolic model of an organism that the file does not name: 1 reaction.

1. O-succinylhomoserinelyasereversible, EC 2.5.1.48
   cys-L + O-Succinyl-L-homoserine ⇌ cyst-L + H+ + Succinate  (cytosol)

Subsystem: Cys Biosynthesis